SAE2 (SGD:S000003143)
GO-CAM causal activity model. Organism: Saccharomyces cerevisiae S288C.

Annotated activities:
- SAE2 has double-stranded DNA binding [mutant phenotype: PMID 18042458]
- SAE2 acts in gene conversion at mating-type locus [mutant phenotype: PMID 18806779]
- SAE2 acts in DNA double-strand break processing [genetic interaction: PMID 18806779]
- SAE2 acts in meiotic DNA double-strand break formation [genetic interaction: PMID 22745819]
- SAE2 acts in meiotic DNA double-strand break processing [mutant phenotype: PMID 9215888]
- SAE2 acts in DNA double-strand break processing involved in repair via synthesis-dependent strand annealing [mutant phenotype: PMID 23254329]
- SAE2 acts in telomeric 3' overhang formation [mutant phenotype: PMID 19595717]
- SAE2 acts in telomere maintenance [mutant phenotype: PMID 19595717]
- SAE2 has nuclease activator activity; input CPX-1872 [mutant phenotype: PMID 18042458]
Other statements:
- SAE2 (located in cytoplasm) [high throughput direct assay: PMID 14562095]
- SAE2 (located in nucleus) [high throughput direct assay: PMID 14562095]
- SAE2 (part of Mre11 complex) [direct assay: PMID 25231868]